RND3: pathway-derived functional interactions
Reactome functional interaction network. Organism: Homo sapiens.

RND3 is functionally linked, without direction, to [same complex, shared input] ARHGAP5, KCTD13, PLEKHG5, ROCK1, TNFAIP1, UBXN11.